Pharmacological Protection against Ischemia-Reperfusion Injury by Regulating the Nrf2-Keap1-ARE Signaling Pathway
Pharmacological Protection against Ischemia-Reperfusion Injury by Regulating the Nrf2-Keap1-ARE Signaling Pathway. Bercis Imge Ucar, et al. Antioxidants (Basel). 2021 Jun;10(6):823. PMC8224095, F2

During I/R injury, activation of NFκB-p65 occurs, which in cooperation with HDAC3, negatively regulates Nrf2-ARE signaling and promotes oxidative stress-induced cell death. (ARE: Antioxidant Response Element, HDAC3: Histone Deacetylase 3, Nrf2: Nuclear factor (erythroid-derived 2)-related factor 2).

Automatic matches of the figure's words to Homo sapiens gene names (unchecked): NFKB1, RELA, SYT1, GORASP1, WNK1, FAM20C, GABPA, NFE2L2, HDAC3
